12-ethyl-8-isobutyl-3-vinylbacteriochlorophyllide d (cpd34064) in ModelSEED biochemistry

formula C36H37MgN4O3, charge -1, mass 597.01; SMILES C=CC1:C(C):C2:C:C3:[N]4->[Mg]56[N]:2:C:1:C:C1:C(C):C(CC(C)C):C(:C:C2:C(CC):C7:C(:C(:C:4[C@@H](CCC(=O)[O-])[C@@H]3C)CC7=O):[N]:25):[N]:1~6

Synonyms: 3V[I,E]-bacteriochlorophyllide d

MetaCyc CPD-18844

Formed in:
- 12-ethyl-8-isobutylbacteriochlorophyllide d <=> H2O + 12-ethyl-8-isobutyl-3-vinylbacteriochlorophyllide d (rxn44122)
- S-Adenosyl-L-methionine + 12-ethyl-8-propyl-3-vinylbacteriochlorophyllide d <=> S-Adenosyl-homocysteine + H+ + 12-ethyl-8-isobutyl-3-vinylbacteriochlorophyllide d (rxn46874)